Pathway figure: Mitochondrial biochemical pathways that are involved in KATP-independent GSIS
Paper: Regulation of insulin secretion: role of mitochondrial signalling. S. Jitrapakdee, et al. Diabetologia. ;53(6):1019-1032. PMC2885902, F2
Text mining of the figure suggests these Homo sapiens genes: FAS, ME1, PC, CIC

Caption: Mitochondrial biochemical pathways that are involved in KATP-independent GSIS. Pyruvate enters the mitochondrion through the pyruvate transporter to undergo a PDH-catalysed reaction to form acetyl-CoA or an anaplerotic reaction catalysed by PC [, ]. There are two routes for oxaloacetate. The first route involves its conversion to malate, which exits the mitochondrion via the malate carrier (MC) before being converted back to pyruvate. Pyruvate is then cycled back to the mitochondrion to form the ‘pyruvate/malate cycle’ []. The second route involves its conversion to citrate, which exits the mitochondrion and is converted to oxaloacetate and acetyl-CoA (Ac-CoA). Acetyl-CoA is converted to malonyl-CoA and long-chain acyl-CoA, while ME oxaloacetate is converted to malate and pyruvate by malate dehydrogenase and cytosolic ME, respectively, as part of the ‘pyruvate/citrate cycle’ []. Citrate in the mitochondrion can be converted to isocitrate, which exits the mitochondrion through the citrate/isocitrate carrier (CIC) to the cytoplasm, where it is further converted to α-ketoglutarate (α-KG) by NADP-dependent isocitrate dehydrogenase (ICDc). α-Ketoglutarate then re-enters the mitochondrion as part of the ‘pyruvate/isocitrate’ cycle []. The above three cycles share the common terminal step, i.e. the conversion of malate to pyruvate concomitant with the production of cytosolic NADPH by cytosolic ME. Among other amplifying signals, NADPH is thought to be the consensus factor for KATP-independent GSIS. Oxaloacetate may be removed from the mitochondrion as PEP by PEPCK-M. Cytosolic PEP is converted to pyruvate by pyruvate kinase before being recycled back to the mitochondrion []. Other amplifying signals include mitochondrial GTP produced by GTP-SCS, and glutamate produced by GDH. NADPH, GTP, malonyl-CoA, long-chain acyl-CoA, glutamate and PEP are thought to be the amplifying signals that control the KATP-dependent pathway. These amplifying signals are suggested to drive exocytosis of insulin granules
